EC 6.2.1.33: 4-chlorobenzoate-CoA ligase (BRENDA)
Reaction: 4-Chlorobenzoate + CoA + ATP = 4-chlorobenzoyl-CoA + AMP + diphosphate
Class: 4-chlorobenzoate-CoA ligase
BRENDA pathways: non-pathway related
KEGG pathways: Aminobenzoate degradation; Benzoate degradation; Microbial metabolism in diverse environments
MetaCyc pathways: 4-chlorobenzoate degradation; anaerobic aromatic compound degradation (Thauera aromatica); aureothin biosynthesis; benzoate biosynthesis I (CoA-dependent, beta-oxidative); benzoate degradation II (aerobic and anaerobic); salicortin biosynthesis; spectinabilin biosynthesis; tetrahydroxyxanthone biosynthesis (from benzoate)

Protein:
- Pseudomonas sp. CBS3, Pseudomonas sp., Alcaligenes sp., Arthrobacter sp., Arthrobacter sp. TM-1 [Chang 1997, Chang 1996, Loeffler 1992a, Loeffler 1992b, Chang 1992, Dunaway-Mariano 1994, Gulick 2004, Zhou 2004]
- wild-type and mutant enzymes G163I, G166I, P168A, K169M and E306Q; Pseudomonas sp. [Chang 1997]
- Q8GN86; Alcaligenes sp. [Reger 2008, Wu 2008]
- Q8GN86 (Q8GN86: mutant D402P); Alcaligenes sp. AL3007 [Wu 2009]

Reaction and mechanism:
- 4-Chlorobenzoate + CoA + ATP = 4-chlorobenzoyl-CoA + AMP + diphosphate (4-chlorobenzoyl-adenosine 5'-phosphate diester is formed by the first partial reaction); Pseudomonas sp. [Chang 1996]
- 4-Chlorobenzoate + CoA + ATP = 4-chlorobenzoyl-CoA + AMP + diphosphate (kinetic reaction mechanism, overview); Alcaligenes sp. [Wu 2008]
- 4-Chlorobenzoate + CoA + ATP = 4-chlorobenzoyl-CoA + AMP + diphosphate (the enzyme alternates between two conformations during catalysis of the two half-reactions, structure-function analysis, domain alternation strategy, overview); Alcaligenes sp. [Reger 2008]
- 4-Chlorobenzoate + CoA + ATP = 4-chlorobenzoyl-CoA + AMP + diphosphate (two-step reaction consisting of the adenylation of 4-chlorobenzoate with adenosine 5'-triphosphate followed by acyl transfer from 4-chlorobenzoyl adenosine 5'-monophosphate diester); Pseudomonas sp. [Chang 1997]

Natural substrates and products:
- 4-Chlorobenzoate + CoA + ATP -> 4-Chlorobenzoyl-CoA + AMP + diphosphate; Alcaligenes sp. [Reger 2008, Wu 2008]
- 4-Chlorobenzoate + CoA + ATP -> 4-Chlorobenzoyl-CoA + AMP + diphosphate (the enzyme catalyzes the synthesis of 4-chlorobenzoyl-CoA, the first step in the 4-chlorobenzoate degradation pathway in 4-chlorobenzoate-degrading bacteria); Alcaligenes sp. [Gulick 2004]
- 4-Chlorobenzoate + CoA + ATP -> ? (catalyzes the first step in the 4-chlorobenzoate degradation pathway); Pseudomonas sp., Pseudomonas sp. CBS3 [Chang 1996]
- 4-Chlorobenzoate + CoA + ATP -> ? (induced by growth with 4-chlorobenzoate as sole carbon source); Pseudomonas sp. [Loeffler 1992b]

Substrates and products:
- 4-Bromobenzoate + CoA + ATP -> 4-Bromobenzoyl-CoA + AMP + diphosphate; Pseudomonas sp. [Chang 1992]
- 4-Bromobenzoate + CoA + ATP -> 4-Bromobenzoyl-CoA + AMP + diphosphate (93% of the activity with 4-chlorobenzoate); Arthrobacter sp., Arthrobacter sp. TM-1 [Zhou 2004]
- 4-Bromobenzoate + CoA + ATP -> 4-Bromobenzoyl-CoA + AMP + diphosphate (at 105% of the activity with 4-chlorobenzoate); Pseudomonas sp. [Loeffler 1992a, Loeffler 1992b]
- 4-Chlorobenzoate + CoA + ADP -> 4-Chlorobenzoyl-CoA + AMP + phosphate (reaction with ADP at 7.5% of the reaction with ATP); Pseudomonas sp. [Loeffler 1992a]
- 4-Chlorobenzoate + CoA + ATP -> 4-Chlorobenzoyl-CoA + AMP + diphosphate; Pseudomonas sp., Pseudomonas sp. CBS3, Pseudomonas sp. CBS-3, Arthrobacter sp., Arthrobacter sp. TM-1, Alcaligenes sp. AL3007 [Chang 1997, Loeffler 1992b, Chang 1992, Dunaway-Mariano 1994, Zhou 2004, Wu 2009]
- 4-Chlorobenzoate + CoA + ATP -> 4-Chlorobenzoyl-CoA + AMP + diphosphate (4-chlorobenzoyl-adenosine 5'-phosphate diester is formed by the first partial reaction); Pseudomonas sp., Pseudomonas sp. CBS3 [Chang 1996]
- 4-Chlorobenzoate + CoA + ATP -> 4-Chlorobenzoyl-CoA + AMP + diphosphate (negligible activity with UTP, CTP, and GTP); Pseudomonas sp. [Loeffler 1992a]
- 4-Chlorobenzoate + CoA + ATP -> 4-Chlorobenzoyl-CoA + AMP + diphosphate (the rate-limiting step in CBL catalysis follows the formation of 4-chlorobenzoate-CoA); Alcaligenes sp. [Wu 2008]
- 4-Fluorobenzoate + CoA + ATP -> 4-Fluorobenzoyl-CoA + AMP + diphosphate (67% of the activity with 4-chlorobenzoate); Arthrobacter sp., Arthrobacter sp. TM-1 [Zhou 2004]
- 4-Fluorobenzoate + CoA + ATP -> 4-Fluorobenzoyl-CoA + AMP + diphosphate (at 36% of the activity with 4-chlorobenzoate); Pseudomonas sp. [Loeffler 1992a, Loeffler 1992b]
- 4-Iodobenzoate + CoA + ATP -> 4-Iodobenzoyl-CoA + AMP + diphosphate; Pseudomonas sp. [Chang 1992]
- 4-Iodobenzoate + CoA + ATP -> 4-Iodobenzoyl-CoA + AMP + diphosphate (73% of the activity with 4-chlorobenzoate); Arthrobacter sp., Arthrobacter sp. TM-1 [Zhou 2004]
- 4-Iodobenzoate + CoA + ATP -> 4-Iodobenzoyl-CoA + AMP + diphosphate (at 90% of the activity with 4-chlorobenzoate); Pseudomonas sp. [Loeffler 1992a, Loeffler 1992b]
- 4-Methoxybenzoate + CoA + ATP -> 4-Methoxybenzoyl-CoA + AMP + diphosphate (at 9% of the activity with 4-chlorobenzoate); Pseudomonas sp. [Loeffler 1992a, Loeffler 1992b]
- 4-Methylbenzoate + CoA + ATP -> 4-Methylbenzoyl-CoA + AMP + diphosphate; Pseudomonas sp., Alcaligenes sp. [Chang 1992, Wu 2008]
- 4-Methylbenzoate + CoA + ATP -> 4-Methylbenzoyl-CoA + AMP + diphosphate (at 22% of the activity with 4-chlorobenzoate); Pseudomonas sp. [Loeffler 1992a, Loeffler 1992b]
- 4-Nitrobenzoate + CoA + ATP -> 4-Nitrobenzoyl-CoA + AMP + diphosphate (at 7% of the activity with 4-chlorobenzoate); Pseudomonas sp. [Loeffler 1992a, Loeffler 1992b]
- ATP + 4-chlorobenzoate + CoA -> AMP + diphosphate + 4-chlorobenzoyl-CoA (ATP in form of MgATP2-); Pseudomonas sp. [Chang 1992]
- Benzoate + CoA + ATP -> Benzoyl-CoA + AMP + diphosphate; Pseudomonas sp. [Chang 1992]
- Benzoate + CoA + ATP -> Benzoyl-CoA + AMP + diphosphate (62% of the activity with 4-chlorobenzoate); Arthrobacter sp. [Zhou 2004]
- Benzoate + CoA + ATP -> Benzoyl-CoA + AMP + diphosphate (at 5% of the activity with 4-chlorobenzoate); Pseudomonas sp. [Loeffler 1992a, Loeffler 1992b]

Cofactors:
- ATP; Alcaligenes sp. [Reger 2008, Wu 2008]

Metals and ions:
- Co2+ (77% of the activation with Mg2+); Pseudomonas sp. [Loeffler 1992a]
- Co2+ (activates); Pseudomonas sp. [Chang 1992]
- Fe2+ (70% of the activation with Mg2+); Pseudomonas sp. [Loeffler 1992a]
- Mg2+; Alcaligenes sp. [Reger 2008, Wu 2008]
- Mg2+ (maximal initial rate of catalysis is achieved with an Mg2+:ATP ratio of 1:0.66 to 1:1.33); Pseudomonas sp. [Loeffler 1992a]
- Mg2+ (required); Pseudomonas sp. [Loeffler 1992a, Chang 1992, Dunaway-Mariano 1994]
- Mn2+ (87% of the activation with Mg2+); Pseudomonas sp. [Loeffler 1992a]
- Mn2+ (activates); Pseudomonas sp. [Chang 1992]
- Ni2+ (11% of the activation with Mg2+); Pseudomonas sp. [Loeffler 1992a]
- Zn2+ (23% of the activation with Mg2+); Pseudomonas sp. [Loeffler 1992a]

Inhibitors (-):
- 4-chlorophenacyl-CoA (a product analogue, noncompetitive versus 4-methylbenzoate and ATP, dead-end inhibitor); Alcaligenes sp. [Wu 2008]
- 4-chlorophenacyl-CoA (the product analogue traps the enzyme in the thioester-forming conformation, binding structure, overview); Alcaligenes sp. [Reger 2008]
- Ag+; Pseudomonas sp. [Loeffler 1992b]
- AMP (is a noncompetitive inhibitor versus ATP and an uncompetitive versus CoA); Alcaligenes sp. [Wu 2008]
- Cu2+; Pseudomonas sp. [Loeffler 1992a, Loeffler 1992b]
- diphosphate (competitive versus ATP); Alcaligenes sp. [Wu 2008]
- Fe2+; Pseudomonas sp. [Loeffler 1992a, Loeffler 1992b]
- Fe3+; Pseudomonas sp. [Loeffler 1992b]
- SDS; Pseudomonas sp. [Loeffler 1992b]
- SDS (1 mM, irreversibe); Pseudomonas sp. [Loeffler 1992a]
- Zn2+; Pseudomonas sp. [Loeffler 1992a, Loeffler 1992b]

Ki:
- inhibition kinetics, overview; Alcaligenes sp. [Wu 2008]

KM:
- transient-state and steady-state kinetics of wild-type and mutant enzymes, overview; Alcaligenes sp. [Wu 2008]
- 0.0009 mM for 4-Chlorobenzoate (wild-type, pH 7.5, 25°C); Alcaligenes sp. AL3007 [Wu 2009]
- 0.0012 mM for 4-Chlorobenzoate (mutant D402P, pH 7.5, 25°C); Alcaligenes sp. AL3007 [Wu 2009]
- 0.0023 mM for 4-Chlorobenzoate (mutant D402A, pH 7.5, 25°C); Alcaligenes sp. AL3007 [Wu 2009]
- 0.0035 mM for 4-Chlorobenzoate (25°C, pH 7.0); Arthrobacter sp. [Zhou 2004]
- 0.009 mM for 4-Chlorobenzoate; Pseudomonas sp. [Chang 1992]
- 0.0131 mM for ATP (mutant D402P, pH 7.5, 25°C); Alcaligenes sp. AL3007 [Wu 2009]
- 0.014 mM for 4-Chlorobenzoate (wild-type); Pseudomonas sp. [Chang 1997]
- 0.02 mM for 4-Chlorobenzoate (mutant K169M); Pseudomonas sp. [Chang 1997]
- 0.0238 mM for ATP (25°C, pH 7.0); Arthrobacter sp. [Zhou 2004]
- 0.0281 mM for ATP (mutant D402A, pH 7.5, 25°C); Alcaligenes sp. AL3007 [Wu 2009]
- 0.03 mM for CoA (25°C, pH 7.0); Arthrobacter sp. [Zhou 2004]
- 0.05-0.065 mM for 4-Chlorobenzoate; Pseudomonas sp. [Loeffler 1992a, Loeffler 1992b]
- 0.062 mM for CoA (mutant G163I); Pseudomonas sp. [Chang 1997]
- 0.073 mM for 4-Chlorobenzoate (mutant G166I); Pseudomonas sp. [Chang 1997]
- 0.076 mM for CoA (mutant K169M); Pseudomonas sp. [Chang 1997]
- 0.08 mM for CoA; Pseudomonas sp. [Chang 1992]
- 0.085 mM for CoA (wild-type); Pseudomonas sp. [Chang 1997]
- 0.1 mM for ATP; Pseudomonas sp. [Chang 1992]
- 0.105 mM for 4-Chlorobenzoate (mutant G163I); Pseudomonas sp. [Chang 1997]
- 0.108 mM for CoA (mutant G166I); Pseudomonas sp. [Chang 1997]
- 0.11-0.19 mM for CoA; Pseudomonas sp. [Loeffler 1992a, Loeffler 1992b]
- 0.124 mM for ATP (wild-type, pH 7.5, 25°C); Alcaligenes sp. AL3007 [Wu 2009]
- 0.168 mM for CoA (mutant E306Q); Pseudomonas sp. [Chang 1997]
- 0.253 mM for 4-Chlorobenzoate (mutant E306Q); Pseudomonas sp. [Chang 1997]
- 0.308 mM for ATP (wild-type); Pseudomonas sp. [Chang 1997]
- 0.31 mM for CoA (wild-type, pH 7.5, 25°C); Alcaligenes sp. AL3007 [Wu 2009]
- 0.321 mM for ATP (mutant E306Q); Pseudomonas sp. [Chang 1997]
- 0.83 mM for ATP (mutant K169M); Pseudomonas sp. [Chang 1997]
- 0.981 mM for ATP (mutant G166I); Pseudomonas sp. [Chang 1997]
- 1.314 mM for ATP (mutant G163I); Pseudomonas sp. [Chang 1997]
- 2 mM for CoA (mutant D402P, pH 7.5, 25°C); Alcaligenes sp. AL3007 [Wu 2009]
- 2.4-3.5 mM for ATP; Pseudomonas sp. [Loeffler 1992a, Loeffler 1992b]
- 6 mM for CoA (mutant D402A, pH 7.5, 25°C); Alcaligenes sp. AL3007 [Wu 2009]

kcat:
- 0.036 s-1 for 4-Chlorobenzoate (mutant G163I); Pseudomonas sp. [Chang 1997]
- 0.039 s-1 for ATP (mutant G163I); Pseudomonas sp. [Chang 1997]
- 0.04 s-1 for CoA (mutant G163I); Pseudomonas sp. [Chang 1997]
- 0.7 s-1 for 4-Chlorobenzoate (mutant E306Q); Pseudomonas sp. [Chang 1997]
- 0.8 s-1 for ATP (mutant E306Q); Pseudomonas sp. [Chang 1997]
- 0.9 s-1 for 4-Chlorobenzoate (mutant D402A, pH 7.5, 25°C); Alcaligenes sp. AL3007 [Wu 2009]
- 0.9 s-1 for ATP (mutant E306Q); Pseudomonas sp. [Chang 1997]
- 1 s-1 for ATP (mutant D402A, pH 7.5, 25°C); Alcaligenes sp. AL3007 [Wu 2009]
- 1.8 s-1 for CoA (mutant D402A, pH 7.5, 25°C); Alcaligenes sp. AL3007 [Wu 2009]
- 11.5 s-1 for ATP (wild-type, pH 7.5, 25°C); Alcaligenes sp. AL3007 [Wu 2009]
- 16 s-1 for ATP (mutant K169M); Pseudomonas sp. [Chang 1997]
- 2.3 s-1 for 4-Chlorobenzoate (mutant G166I); Pseudomonas sp. [Chang 1997]
- 2.7 s-1 for CoA (mutant G166I); Pseudomonas sp. [Chang 1997]
- 2.8 s-1 for ATP (mutant D402P, pH 7.5, 25°C); Alcaligenes sp. AL3007 [Wu 2009]
- 3.3 s-1 for ATP (mutant G166I); Pseudomonas sp. [Chang 1997]
- 3.4 s-1 for 4-Chlorobenzoate (mutant D402P, pH 7.5, 25°C); Alcaligenes sp. AL3007 [Wu 2009]
- 3.7 s-1 for CoA (mutant D402P, pH 7.5, 25°C); Alcaligenes sp. AL3007 [Wu 2009]
- 34 s-1 for 4-Chlorobenzoate (wild-type); Pseudomonas sp. [Chang 1997]
- 39 s-1 for CoA (wild-type); Pseudomonas sp. [Chang 1997]
- 54 s-1 for ATP (wild-type); Pseudomonas sp. [Chang 1997]
- 9.2 s-1 for 4-Chlorobenzoate (wild-type, pH 7.5, 25°C); Alcaligenes sp. AL3007 [Wu 2009]
- 9.3 s-1 for CoA (wild-type, pH 7.5, 25°C); Alcaligenes sp. AL3007 [Wu 2009]
- 9.4 s-1 for ATP (mutant K169M); Pseudomonas sp. [Chang 1997]
- 9.8 s-1 for 4-Chlorobenzoate (mutant K169M); Pseudomonas sp. [Chang 1997]

kcat/KM:
- 0.02 mM-1 s-1 for CoA (mutant D402P, pH 7.5, 25°C); Alcaligenes sp. AL3007 [Wu 2009]
- 0.3 mM-1 s-1 for CoA (mutant D402A, pH 7.5, 25°C); Alcaligenes sp. AL3007 [Wu 2009]
- 10000 mM-1 s-1 for 4-Chlorobenzoate (wild-type, pH 7.5, 25°C); Alcaligenes sp. AL3007 [Wu 2009]
- 2 mM-1 s-1 for ATP (mutant D402P, pH 7.5, 25°C); Alcaligenes sp. AL3007 [Wu 2009]
- 30 mM-1 s-1 for 4-Chlorobenzoate (mutant D402P, pH 7.5, 25°C); Alcaligenes sp. AL3007 [Wu 2009]
- 30 mM-1 s-1 for CoA (wild-type, pH 7.5, 25°C); Alcaligenes sp. AL3007 [Wu 2009]
- 40 mM-1 s-1 for ATP (mutant D402A, pH 7.5, 25°C); Alcaligenes sp. AL3007 [Wu 2009]
- 400 mM-1 s-1 for 4-Chlorobenzoate (mutant D402A, pH 7.5, 25°C); Alcaligenes sp. AL3007 [Wu 2009]
- 90 mM-1 s-1 for ATP (wild-type, pH 7.5, 25°C); Alcaligenes sp. AL3007 [Wu 2009]

Specific activity:
- 0.86 µmol/min/mg; Arthrobacter sp. [Zhou 2004]
- 111.6 µmol/min/mg; Pseudomonas sp. [Loeffler 1992a]

Variants:
- D385A (site-directed mutagenesis, the mutant shows reduced activity compared to the wild-type enzyme); Alcaligenes sp. [Wu 2008]
- D402A (100fold decrease in ratio kcat/Km for CoA); Alcaligenes sp. AL3007 [Wu 2009]
- D402P (crystallization data. Mutant adopts the proposed adenylate-forming conformation with very little change to the overall structure.The ability of the mutant to catalyze the adenylate-forming half-reaction is reduced by about 3fold, catalysis of the second half-reaction is reduced by 4 orders of magnitude); Alcaligenes sp. AL3007 [Wu 2009]
- E306Q (mutant enzymes G163I, G166I, P168A, K169M and E306Q with reduced catalysis of the adenylation of 4-chlorobenzoate); Pseudomonas sp. [Chang 1997]
- E410A (site-directed mutagenesis, the mutant shows reduced activity compared to the wild-type enzyme); Alcaligenes sp. [Wu 2008]
- F473A (site-directed mutagenesis, the mutant shows reduced activity compared to the wild-type enzymem but increased kcat); Alcaligenes sp. [Wu 2008]
- G163I (mutant enzymes G163I, G166I, P168A, K169M and E306Q with reduced catalysis of the adenylation of 4-chlorobenzoate); Pseudomonas sp. [Chang 1997]
- G166I (mutant enzymes G163I, G166I, P168A, K169M and E306Q with reduced catalysis of the adenylation of 4-chlorobenzoate); Pseudomonas sp. [Chang 1997]
- G408A (site-directed mutagenesis, the mutant shows reduced activity compared to the wild-type enzyme); Alcaligenes sp. [Wu 2008]
- H207A (site-directed mutagenesis, the mutant shows reduced activity compared to the wild-type enzyme); Alcaligenes sp. [Wu 2008]
- H207F (site-directed mutagenesis,the mutant shows reduced activity compared to the wild-type enzyme); Alcaligenes sp. [Wu 2008]
- H207Q (site-directed mutagenesis, the mutant shows reduced activity compared to the wild-type enzyme); Alcaligenes sp. [Wu 2008]
- H254A (site-directed mutagenesis, the mutant shows reduced activity compared to the wild-type enzyme); Alcaligenes sp. [Wu 2008]
- K169M (mutant enzymes G163I, G166I, P168A, K169M and E306Q with reduced catalysis of the adenylation of 4-chlorobenzoate); Pseudomonas sp. [Chang 1997]
- K477A (site-directed mutagenesis, the mutant shows reduced activity compared to the wild-type enzyme); Alcaligenes sp. [Wu 2008]
- K492A (site-directed mutagenesis, the mutant shows reduced activity compared to the wild-type enzyme); Alcaligenes sp. [Wu 2008]
- K492L (site-directed mutagenesis, the mutant shows reduced activity compared to the wild-type enzyme); Alcaligenes sp. [Wu 2008]
- K492R (site-directed mutagenesis, the mutant shows reduced activity compared to the wild-type enzyme); Alcaligenes sp. [Wu 2008]
- M203A (site-directed mutagenesis, the mutant shows reduced activity compared to the wild-type enzyme); Alcaligenes sp. [Wu 2008]
- N302A (site-directed mutagenesis, the mutant shows reduced activity compared to the wild-type enzyme); Alcaligenes sp. [Wu 2008]
- P168A (mutant enzymes G163I, G166I, P168A, K169M and E306Q with reduced catalysis of the adenylation of 4-chlorobenzoate); Pseudomonas sp. [Chang 1997]
- R400A (site-directed mutagenesis, the mutant shows reduced activity compared to the wild-type enzyme); Alcaligenes sp. [Wu 2008]
- R439A (site-directed mutagenesis, the mutant shows reduced activity compared to the wild-type enzyme); Alcaligenes sp. [Wu 2008]
- R475A (site-directed mutagenesis, the mutant shows reduced activity compared to the wild-type enzyme); Alcaligenes sp. [Wu 2008]
- R87A (site-directed mutagenesis, the mutant shows reduced activity compared to the wild-type enzyme); Alcaligenes sp. [Wu 2008]
- S407A (site-directed mutagenesis, the mutant shows reduced activity compared to the wild-type enzyme); Alcaligenes sp. [Wu 2008]
- T161A (site-directed mutagenesis, the mutant shows reduced activity compared to the wild-type enzyme); Alcaligenes sp. [Wu 2008]
- T251A (site-directed mutagenesis, the mutant shows reduced activity compared to the wild-type enzyme); Alcaligenes sp. [Wu 2008]
- T306A (site-directed mutagenesis, the mutant shows reduced activity compared to the wild-type enzyme); Alcaligenes sp. [Wu 2008]
- T307A (site-directed mutagenesis, the mutant shows reduced activity compared to the wild-type enzyme); Alcaligenes sp. [Wu 2008]
- W440A (site-directed mutagenesis, the mutant shows reduced activity compared to the wild-type enzyme, but increased kcat); Alcaligenes sp. [Wu 2008]
- Y304F (site-directed mutagenesis, the mutant shows reduced activity compared to the wild-type enzyme); Alcaligenes sp. [Wu 2008]

Subunits:
- determination and analysis of the structure of CBL in the adenylate forming conformation bound to 4-chlorobenzoate and the adenylate-forming conformation bound to the adenylate intermediate, overview; Alcaligenes sp. [Reger 2008]
- domain and active site structure, overview; Alcaligenes sp. [Wu 2008]
- dimer (2 * 56000, SDS-PAGE); Arthrobacter sp. [Zhou 2004]
- dimer (2 * 57000, SDS-PAGE); Pseudomonas sp. [Loeffler 1992a, Chang 1992]

Molecular weight:
- 112000 Da (gel filtration); Arthrobacter sp. [Zhou 2004]
- 114000 Da (gel filtration); Pseudomonas sp. [Chang 1992]
- 125000 Da (native gradient PAGE); Pseudomonas sp. [Loeffler 1992a]
- 56000 Da (2 * 56000, SDS-PAGE); Arthrobacter sp. [Zhou 2004]
- 57000 Da (2 * 57000, SDS-PAGE); Pseudomonas sp. [Loeffler 1992a, Chang 1992]
- 86000-120000 Da (gel filtration); Pseudomonas sp. [Loeffler 1992a]

pH optimum:
- 7; Arthrobacter sp. [Zhou 2004]
- 7.5 (assay at); Alcaligenes sp. [Reger 2008, Wu 2008]
- 8.4; Pseudomonas sp. [Loeffler 1992a, Loeffler 1992b]

pH range:
- 5.8-8.2 (pH 5.8: about 50% of maximal activity, pH 8.2: about 80% of maximal activity); Arthrobacter sp. [Zhou 2004]

Temperature optimum:
- 25 °C; Arthrobacter sp. [Zhou 2004]
- 25 °C (assay at); Alcaligenes sp. [Reger 2008, Wu 2008]
- 35 °C; Pseudomonas sp. [Loeffler 1992a, Loeffler 1992b]

Temperature range:
- 10-40 °C (10°C: about 80% of maximal activity, 40°C: about 50% of maximal activity); Arthrobacter sp. [Zhou 2004]

pI:
- 5.8; Arthrobacter sp. [Zhou 2004]

Thermal stability:
- 4 °C (0.1-2.5 mg of protein per ml, half-life: 21 days); Pseudomonas sp. [Loeffler 1992a]

Storage:
- -20°C, stable for months; Pseudomonas sp. [Loeffler 1992a]
- 4°C, 0.1-2.5 mg of protein per ml, half-life: 21 days; Pseudomonas sp. [Loeffler 1992a]

Crystal structure:
- hanging drop vapor diffusion method, 1.0 and 2.2 A. Crystal structures of the enzyme both in the unliganded state and bound to 4-chlorobenzoate. The space group is P3(1)21 or P3(2)21 with a = b = 129.3 A, c = 71.5 A; Alcaligenes sp. [Gulick 2004]
- mutant D402P, to 2.6 A resolution, and comparison with wild-type. The C-terminal domain rotates by about 140 degrees between the two states that catalyze the adenylation and thioester-forming half-reactions. The domain rotation is accompanied by a change in the main chain torsional angles of residue D402; Alcaligenes sp. AL3007 [Wu 2009]
- purified recombinant CBL bound to 4-chlorobenzoyl-AMP, hanging drop vapor diffusion at 4°C using 16-24% pentaerythritol propoxylate 426, and 0.1 M K+-HEPES, pH 6.5 or 6.75, and optimized via hanging drop vapor diffusion using 14-18% PEG 1000, 50-100 mM magnesium nitrate and 100 mM MOPS, pH 7.0, the cryoprotectant contains 24% pentaerythritol propoxylate 426, 24% ethylene glycol, and 0.1 M K+-HEPES, 1 mM ATP, and 1 mM 4-chlorobenzoate, X-ray diffraction structure determination and analysis at 2.0-2.25 A resolution, molecular replacement; Alcaligenes sp. [Reger 2008]
- purified recombinant enzyme, X-ray diffraction structure determination and analysis, modelling; Alcaligenes sp. [Wu 2008]

Cloning:
- DNA sequence determination, expression of the His-tagged enzyme in Escherichia coli strain JM109; Alcaligenes sp. [Wu 2008]
- expression in Escherichia coli; Pseudomonas sp. [Chang 1992]

Purification:
- recombinant His-tagged enzyme from Escherichia coli strain JM109 by nickel affinity chromatography; Alcaligenes sp. [Wu 2008]

Names used:
- 4-CB:CoA ligase; Arthrobacter sp. [Zhou 2004]
- 4-chlorobenzoate:CoA ligase; Alcaligenes sp. [Reger 2008]
- 4-Chlorobenzoate:coenzyme A ligase; Alcaligenes sp. [Wu 2008]
- CBAL; Alcaligenes sp. [Gulick 2004]
- CBL; Alcaligenes sp. [Reger 2008, Wu 2008]
- chlorobenzoate:CoA ligase; Alcaligenes sp. [Gulick 2004]

References:
[Chang 1997] Chang, K.H.; Xiang, H.; Dunaway-Mariano, D. Acyl-adenylate motif of the acyl-adenylate/thioester-forming enzyme superfamily: a site-directed mutagenesis study with the Pseudomonas sp. strain CBS3 4-chlorobenzoate:coenzyme A ligase (1997), Biochemistry, 36, 15650-15659.
[Chang 1996] Chang, K.H.; Dunaway-Mariano, D. Determination of the chemical pathway for 4-chlorobenzoate:coenzyme A ligase catalysis (1996), Biochemistry, 35, 13478-13484.
[Loeffler 1992a] Loeffler, F.; Mueller, R.; Lingens, F. Purification and properties of 4-halobenzoate-coenzyme A ligase from Pseudomonas sp. CBS3 (1992), Biol. Chem. Hoppe-Seyler, 373, 1001-1007.
[Loeffler 1992b] Loeffler, F.; Mueller, R. Characterization of 4-chlorobenzoyl-coenzyme A ligase from the 4-chlorobenzoate degrading strain Pseudomonas sp. CBS3 (1992), DECHEMA Biotechnol. Conf. (Pt. A. Microbial Principles in Bioprocesses: Cell Culture Technology - Downstream Processing and Recovery), 5, 25-28.
[Chang 1992] Chang, K.H.; Liang, P.H.; Beck, W.; Scholten, J.D.; Dunaway-Mariano, D. Isolation and characterization of the three polypeptide components of 4-chlorobenzoate dehalogenase from Pseudomonas sp. strain CBS-3 (1992), Biochemistry, 31, 5605-5610.
[Dunaway-Mariano 1994] Dunaway-Mariano, D.; Babbitt, P.C. On the origins and functions of the enzymes of the 4-chlorobenzoate to 4-hydroxybenzoate converting pathway (1994), Biodegradation, 5, 259-276.
[Gulick 2004] Gulick, A.M.; Lu, X.; Dunaway-Mariano, D. Crystal structure of 4-chlorobenzoate:CoA ligase/synthetase in the unliganded and aryl substrate-bound states (2004), Biochemistry, 43, 8670-8679.
[Zhou 2004] Zhou, L.; Marks, T.S.; Poh, R.P.; Smith, R.J.; Chowdhry, B.Z.; Smith, A.R. The purification and characterisation of 4-chlorobenzoate:CoA ligase and 4-chlorobenzoyl CoA dehalogenase from Arthrobacter sp. strain TM-1 (2004), Biodegradation, 15, 97-109.
[Reger 2008] Reger, A.S.; Wu, R.; Dunaway-Mariano, D.; Gulick, A.M. Structural characterization of a 140 degrees domain movement in the two-step reaction catalyzed by 4-chlorobenzoate:CoA ligase (2008), Biochemistry, 47, 8016-8025.
[Wu 2008] Wu, R.; Cao, J.; Lu, X.; Reger, A.S.; Gulick, A.M.; Dunaway-Mariano, D. Mechanism of 4-chlorobenzoate:coenzyme A ligase catalysis (2008), Biochemistry, 47, 8026-8039.
[Wu 2009] Wu, R.; Reger, A.S.; Lu, X.; Gulick, A.M.; Dunaway-Mariano, D. The mechanism of domain alternation in the acyl-adenylate forming ligase superfamily member 4-chlorobenzoate: coenzyme A ligase (2009), Biochemistry, 48, 4115-4125.